# SCF(TIR1) ubiquitin ligase complex, variant CUL2-RBX1A-ASK12
Organism: Arabidopsis thaliana
Complex Portal accession: CPX-1568
Also called: CRL1 complex; Cullin-RING Ligase 1 complex; Cullin-RING ubiquitin Ligase 1 complex; Cullin-Really Interesting New Gene E3 Ligase 1; Cullin-RING E3 ubiquitin ligase 1; SCF-TIR1 ubiquitin-ligase complex
Assembly: Heterotetramer

SCF-TIR1 is a member of the SCF (Skp1-Cullin-F-box) E3 ubiquitin ligase family, which catalyse the last step of ubiquitination cascade, promoting transfer of ubiquitin from an E2 enzyme to form a covalent bond with a substrate lysine. It perceives auxin signal and degrades Aux/IAA transcription repressors.

Properties: CUL2 is elongated and functions as a scaffold in the complex. ASK12 binds to the N-terminal region of CUL2 and acts as an adapter recruiting the F-box protein TIR1 which binds to indole-3-acetic acid (IAA) and the substrate, Aux/IAA transcription repressors. RBX1A binds to the C-terminal cullin-homology domain of CUL2 and recruits E2 enzyme. The leucine-rich repeat domain of TIR1 contains an inositol hexakisphosphate co-factor and recognizes auxin and the Aux/IAA polypeptide substrate through a single surface pocket. Anchored to the base of the TIR1 pocket, auxin binds to a partially promiscuous site. Docked on top of auxin, the Aux/IAA substrate peptide occupies the rest of the TIR1 pocket and completely encloses the hormone-binding site. By filling in a hydrophobic cavity at the protein interface, auxin enhances the TIR1-substrate interactions by acting as a molecular glue.

Gene Ontology: response to auxin (GO:0009733); SCF ubiquitin ligase complex (GO:0019005); auxin-activated signaling pathway (GO:0009734)

Components:
myo-inositol hexakisphosphate (CHEBI:17401), 1 copy
zinc(2+) (CHEBI:29105), 3 copies
ASK12 (SKP1-like protein 12, UniProt O65674), 1 copy
TIR1 (Protein TRANSPORT INHIBITOR RESPONSE 1, UniProt Q570C0), 1 copy
RBX1A (RING-box protein 1a, UniProt Q940X7), 1 copy
CUL2 (Cullin-2, UniProt Q9SRZ0), 1 copy

Ligands: indole-3-acetic acid (IAA) (CHEBI:16411)
EC: 2.3.2.27
Evidence: biological system reconstruction evidence based on inference from background scientific knowledge used in manual assertion (ECO:0005547)
References: PMID 17410169, PMID 21554755